A compound

## Properties
* Formula: C9H9N3O2
* Exact mass: 191.0695
* Mol weight: 191.19

## Reactions
* this compound + H2O <=> 2-Aminobenzimidazole + CO2 + Methanol (R13238, EC 3.1.1.122)
* this compound + H2O <=> N-(1H-1,3-Benzodiazol-2-yl)carbamate + Methanol (R13239, EC 3.1.1.122)

## Classification
* Pesticides > Pesticides > Fungicides > Carbamate fungicides

Name of this compound: Carbendazim
KEGG compound C10897
Also called: Mecarzole; Methyl 1H-benzimidazol-2-ylcarbamate

## Cross-references
* CAS: 10605-21-7
* PubChem: 13080
* NIKKAJI: J3.120H
